MED29 (mediator complex subunit 29)
Signalling relations curated in SPIKE. Organism: Homo sapiens.

Interacts with: MED30 (Y2H) [PMID 17145710]; MED26 (Y2H) [PMID 17145710]; MED18 (Y2H) [PMID 17145710]; TREX2 (Y2H) [PMID 17145710]; MED1 (Y2H) [PMID 17145710]; CCR5 (Y2H) [PMID 17145710]; MED9 (Y2H) [PMID 17145710]; CCT3 (Y2H) [PMID 17145710]; MED22 (Y2H) [PMID 17145710]; SNRPD1 (Y2H) [PMID 17145710]; MED23 (Y2H) [PMID 17145710]; MED13 (Y2H) [PMID 17145710]; MED15 (Y2H) [PMID 17145710]; SRSF3 (Y2H) [PMID 17145710]; DNAJA1 (Y2H) [PMID 17145710]; RBM39 (Y2H) [PMID 17145710]; MED7 (Y2H) [PMID 17145710]; MED4 (Y2H) [PMID 17145710]; MED8 (Y2H) [PMID 17145710]; MED25 (Y2H) [PMID 17145710]; TMPO (Y2H) [PMID 17145710]; THRA (Y2H) [PMID 17145710]; MED6 (Y2H) [PMID 17145710]; MED24 (Y2H) [PMID 17145710]; MED10 (Y2H) [PMID 17145710]
Interacts with: DIMT1 (Y2H) [PMID 17145710]; MED13L (Y2H) [PMID 17145710]; DDX52 (Y2H) [PMID 17145710]; PRPF19 (Y2H) [PMID 17145710]; DNALI1 (Y2H) [PMID 17145710]; CDK19 (Y2H) [PMID 17145710]; MED31 (Y2H) [PMID 17145710]; ALK (Y2H) [PMID 17145710]; AIFM1 (Y2H) [PMID 17145710]; MED27 (Y2H) [PMID 17145710]; TMLHE (Y2H) [PMID 17145710]; EXOC4 (Y2H) [PMID 17145710]; MED12 (Y2H) [PMID 17145710]; DDX3X (Y2H) [PMID 17145710]; MED19 (Y2H) [PMID 17145710]; DDX20 (Y2H) [PMID 17145710]; DICER1 (Y2H) [PMID 17145710]; ZBTB9 (Y2H) [PMID 17145710]; DNM2 (Y2H) [PMID 17145710]; MED16 (Y2H) [PMID 17145710]; MED14 (Y2H) [PMID 17145710]; POLR2E (Y2H) [PMID 17145710]; POLR2F (Y2H) [PMID 17145710]; POLR2G (Y2H) [PMID 17145710]; POLR2H (Y2H) [PMID 17145710]
Interacts with: POLR2A (Y2H) [PMID 17145710]; POLR2B (Y2H) [PMID 17145710]; POLR2C (Y2H) [PMID 17145710]; POLR2D (Y2H) [PMID 17145710]; POLR2J (Y2H) [PMID 17145710]; POLR2I (Y2H) [PMID 17145710]; POLR2L (Y2H) [PMID 17145710]; MED21 (Y2H) [PMID 17145710]; CDK8 (Y2H) [PMID 17145710]; CCNC (Y2H) [PMID 17145710]; BAG2 (Y2H) [PMID 17145710]; MED11 (Y2H) [PMID 17145710]; MED17 (Y2H) [PMID 17145710]; USP47 (IP) [PMID 14576168]; PTBP1 (Y2H) [PMID 17145710]; TARDBP (Y2H) [PMID 17145710]; MED20 (Y2H) [PMID 14576168, 17145710]